Relations of Homo sapiens OLIG3 in Comparative Toxicogenomics Database, through Pathway Commons
Gene-to-gene relations here were derived automatically, often by joining two papers through a shared chemical. They need not mean that one gene acts on the other.

OLIG3 has its expression controlled by NOG [PMID 27188386].
OLIG3 is affected by 3,3',5,5'-tetrabromobisphenol A [PMID 33476716]; 5-fluorouracil [PMID 31711903]; CHIR 99021 [PMID 31711903]; Resveratrol [PMID 23557933]; S-(1,2-dichlorovinyl)-L-cysteine [PMID 35811015]; abacavir [PMID 31711903]; aflatoxin B1 [PMID 27153756]; all-trans-retinoic acid [PMID 31711903]; arsenite(3-) [PMID 23974009]; benzo[a]pyrene [PMID 22316170, 27901495, 30453624]; bis(2-ethylhexyl) phthalate [PMID 31163220]; bisphenol A [PMID 25181051, 33476716]; cadmium atom [PMID 35301059]; caffeine [PMID 31711903]; dabigatran [PMID 31711903]; dorsomorphin [PMID 27188386]; entinostat [PMID 27188386]; ethanol [PMID 23378141, 28986285]; ethylene glycol [PMID 31711903]; folic acid [PMID 23378141]; fonofos [PMID 22847954]; isotretinoin [PMID 31711903]; lipopolysaccharide [PMID 35811015]; nilotinib [PMID 31711903]; panobinostat [PMID 27188386].
OLIG3 is affected by parathion [PMID 22847954]; perfluorooctanoic acid [PMID 22609092]; phenytoin [PMID 31711903]; silicon dioxide [PMID 23806026]; terbufos [PMID 22847954]; thalidomide [PMID 31711903]; trichostatin A [PMID 24935251]; valproic acid [PMID 23179753, 24383497, 25979313, 26272509, 27188386, 31711903 and 1 more].